EC 2.1.1.280: selenocysteine Se-methyltransferase

Reaction catalysed:
- S-methyl-L-methionine + L-selenocysteine = Se-methyl-L-selenocysteine + L-methionine + H(+)
Comments:
- The enzyme uses S-adenosyl-L-methionine as methyl donor less actively than S-methyl-L-methionine.
- The enzyme from broccoli (Brassica oleracea var. italica) also has the activity of EC 2.1.1.10.
- Formerly EC 2.1.1.n3.
Class: Transferases (EC 2.-.-.-) > Transferring one-carbon groups (EC 2.1.-.-) > Methyltransferases (EC 2.1.1.-)
Rhea reactions: S-methyl-L-methionine + L-selenocysteine = Se-methyl-L-selenocysteine + L-methionine + H(+) (RHEA:26341)
Cofactors recorded on its proteins: Zn(2+) (2)

Swiss-Prot proteins (2 in 2 organisms):
- Astragalus bisulcatus (Two-grooved milkvetch) (Phaca bisulcata): SMTA (P56707)
- Brassica oleracea var. italica (Broccoli): SMT (Q4VNK0)
